Ligand: Klk1b9
Organism: Mus musculus
Protein name: Kallikrein 1-related peptidase b9

Receptors in cell-cell communication lists:
Epor (Erythropoietin receptor): listed by OmniPath ligrecextra; PMID 10374881
Ngfr (Tumor necrosis factor receptor superfamily member 16): listed by OmniPath ligrecextra